Organism: Homo sapiens

Complexes listed under this subunit:
1. MRPS12, MRPS14, ERAL1, DAP3, MRPS22, MRPS25, MRPS10, MRPS35, MRPS5, MRPS15, [this subunit], MRPS34, MRPS6, MRPS9, MCAT, NOA1, TFB1M, MRPS27, MRPS31, MRPS24, PTCD3, MRPS26, METTL17, MRPS33, MRPS28, MRPS17, MRPS7, MRPS2, MRPS16, MRPS18C, MRPS23, MRPS18B [PDB; PDB:8csp]
2. MRPS12, MRPS14, ERAL1, DAP3, MRPS22, MRPS25, MRPS10, MRPS35, MRPS5, MRPS15, [this subunit], MRPS34, MRPS6, MRPS9, MCAT, TFB1M, MRPS27, MRPS31, MRPS24, PTCD3, MRPS26, METTL17, AURKAIP1, MRPS33, MRPS28, MRPS17, MRPS7, MRPS2, MRPS16, MRPS18C, MRPS23, MRPS18B [PDB; PDB:8csq]

Subunit: MRPS21